Organism: Homo sapiens

Regulation collected from pathway and interaction resources:
1. PRKACA (cAMP-dependent protein kinase catalytic subunit alpha) activates [this gene product] [PhosphoSite, SIGNOR, iPTMnet; PMID 16467138]
2. Signalling regulators without a cited paper, each activates [this gene product]: GNA12, GNA13, GNB1, GNGT1 [Wang]
3. Signalling regulators without a cited paper, each inhibits [this gene product]: RHOA [Wang]
4. Phosphorylation at Ser883 by PRKACA [PhosphoSite, SIGNOR; PMID 16467138]
5. Binding partners, no direction known: ARFGEF2 [HINT, HPRD, IntAct; PMID 10716990, 19332778, 22084092, 35271311]; DPY30 [BioGRID, HINT; PMID 20668708, 35271311]; FKBP2 [HPRD, Lit-BM-17, SPIKE; PMID 12606707, 16713569]; KANK1 [DIP, IntAct; PMID 22084092]; KIF21A [HINT, IntAct; PMID 19020088, 22084092]; MYCBP [HINT, IntAct; PMID 16866877, 33961781, 35271311]

Intercellular roles and location: intracellular

Target: ARFGEF1
Identifier: Q9Y6D6
Protein name: Brefeldin A-inhibited guanine nucleotide-exchange protein 1